Parathion
KEGG compound C06604
Also called: O,O-Diethyl O-p-nitrophenyl phosphorothioate; Thiophos; DNTP

## Properties
* Formula: C10H14NO5PS
* Exact mass: 291.0330
* Mol weight: 291.26

## Reactions
* Parathion + [Reduced NADPH---hemoprotein reductase] + Oxygen <=> Paraoxon + [Oxidized NADPH---hemoprotein reductase] + Sulfur + H2O (R05259, EC 1.14.14.1)
* Parathion + 3 Reduced acceptor <=> Aminoparathion + 3 Acceptor + 2 H2O (R05346)
* Parathion + H2O <=> Diethylthiophosphoric acid + 4-Nitrophenol (R05421, EC 3.1.8.1)
* Parathion <=> Paraoxon (R08579, EC 1.14.-.-)

## Pathways
* Aminobenzoate degradation (map00627)
* Microbial metabolism in diverse environments (map01120)

## Classification
* Endocrine disrupting compounds > Pesticides and herbicides > Others
* Pesticides > Pesticides > Insecticides > Organophosphorus insecticides

## Cross-references
* CAS: 56-38-2
* PubChem: 8830
* ChEBI: 27928
* PDB-CCD: WYS[PDBj]
* J-GLOBAL: J2.318C
